ModelSEED biochemistry: reactions without an EC number (Primary Database) (part 32 of 108)

21104 reactions.

5 NADPH + 2 S-Adenosyl-L-methionine + 7 H+ + 4 Malonyl-acyl-carrierprotein- + Acetyl-ACP <=> 2 H2O + 5 NADP + 4 CO2 + 2 S-Adenosyl-homocysteine + 4 ACP + (3S,4R,6E,8R,9S)-3,9-dihydroxy-4,8-dimethyldec-6-enoyl-[acp]
  unnamed reaction, rxn44417; MetaCyc RXN-19848; not balanced as written (MI:C:3/N:1/O:1/R:1|CI:-2)
H2O + S-Adenosyl-L-methionine + (31R)-8,12-diethylbacteriochlorophyllide c <=> L-Methionine + H+ + 5'-Deoxyadenosine + (31R)-8,12-diethyl-71-hydroxybacteriochlorophyllide c
  unnamed reaction, rxn44418; MetaCyc RXN-17457
NAD + (5R,7aS)-5-hydroxy-7a-methyl-1-oxo-3,5,6,7-tetrahydro-2H-indene-4-carboxyl-CoA <=> NADH + H+ + (5R,7aS)-7a-methyl-1,5-dioxo-3,5,6,7-tetrahydro-2H-indene-4-carboxyl-CoA
  unnamed reaction, rxn44419; dG'0 2.2 +/- 0.4 kcal/mol (eQuilibrator); MetaCyc RXN-19797; Rhea 66356, 66357, 66358, 66359
H2O + Juvenile hormone I <=> H+ + Methanol + (2E,6E)-10R,11S-(oxiranyl)-7-ethyl-3,11-dimethyl-2,6-tridecadienoate
  unnamed reaction, rxn44420; MetaCyc RXN-16609; Rhea 46916, 46917, 46918, 46919
hydroxyferroheme i <=> H2O + ferroheme a
  unnamed reaction, rxn44421; MetaCyc RXN-18431
2-(7'-Methylthio)heptylmalate <=> H2O + 2-[(2'-methylsulfanyl)heptyl]maleate
  unnamed reaction, rxn44423; dG'0 1.6 +/- 0.5 kcal/mol (eQuilibrator); MetaCyc RXN-18192
NADPH + O2 + diethylamine => H2O + NADP + diethylamine N-oxide
  unnamed reaction, rxn44424; MetaCyc RXN-13591
H2O + gamma-L-glutamyl-[(S)-allyl]-L-cysteine <=> L-Glutamate + S-Allyl-L-cysteine
  unnamed reaction, rxn44425; dG'0 -3.5 +/- 0.7 kcal/mol (eQuilibrator); MetaCyc RXN-16194
CoA + kaempferol 3-O-(4"-O-p-coumaroyl)-glucoside => 4-Coumaroyl-CoA + Kaempferol 3-O-glucoside
  kaempferol 3-glucoside 4"-O-coumaroyltransferase, rxn44426; dG'0 -0.2 +/- 0.6 kcal/mol (eQuilibrator); MetaCyc RXN-13948
DMAPP + fusicoccin P <=> PPi + diterpene glucoside
  fusicoccin P dimethylallyltransferase, rxn44427; MetaCyc RXN-15603
12-ethyl-8-propylbacteriochlorophyllide d <=> H2O + 12-ethyl-8-propyl-3-vinylbacteriochlorophyllide d
  unnamed reaction, rxn44429; MetaCyc RXN-17434
8 NADPH + 12 H+ + 4 D-methylmalonyl-CoA + Stearoyl-[acyl-carrier protein] <=> 4 H2O + 8 NADP + 4 CoA + 4 CO2 + C30-mycocerosyl-MAS
  unnamed reaction, rxn44430; MetaCyc RXN-17184; not balanced as written (MI:C:3/H:5/N:1/O:1/R:1|CI:2)
O2 + 2 H+ + 1-(9Z,12Z,15Z-octadecatrienoyl)-2-(7Z,10Z-hexadecadienoyl)-3-O-beta-D-galactosyl-sn-glycerol + 2 Reduced-ferredoxins <=> 2 H2O + 1-(9Z,12Z,15Z-octadecatrienoyl)-2-(7Z,10Z,13Z-hexadecatrienoyl)-3-O-beta-D-galactosyl-sn-glycerol + 2 Oxidized-ferredoxins
  unnamed reaction, rxn44431; MetaCyc RXN-8309
(2E,4Z,5E)-2-hydroxy-7-oxo-(2-oxoethylidene)hepta-2,5-dienoate => 2-hydroxy-4-[(1E)-3-oxoprop-1-en-1-yl]-2H-pyran-6-carboxylate
  unnamed reaction, rxn44432; MetaCyc RXN-16808
H2O + tert-butyl formate => Formate + H+ + 2-methyl-2-propanol
  unnamed reaction, rxn44433; MetaCyc RXN-17615
O2 + H+ + Cl- + FADH2 + PltL-pyrrole-2-carboxylate <=> 2 H2O + FAD + PltL-Cl-pyrrole-2-carboxylate
  unnamed reaction, rxn44434; MetaCyc RXN-19081
S-Adenosyl-L-methionine + 3,6,7,4'-tetramethylquercetagetin <=> S-Adenosyl-homocysteine + H+ + 3,6,7,3',4'-pentamethylquercetagetin
  3,6,7,4'-tetramethylquercetin 3'-methyltransferase, rxn44435; MetaCyc RXN-13847
Alpha-hydroxyphytoceramides + L-1-phosphatidyl-inositols <=> 1,2-Diacyl-sn-glycerol + IPC
  inositol phosphoceramide synthase, rxn44436; MetaCyc RXN3O-581; not balanced as written (MI:C:21/H:42)
NADPH <=> 1,6-dihydro-beta-NADP
  unnamed reaction, rxn44437; dG'0 -0.7 +/- 0.7 kcal/mol (eQuilibrator); MetaCyc RXN-16766
2 S-Sulfanylglutathione + Donor-H2 <=> H2S + Acceptor + GS3G
  unnamed reaction, rxn44438; MetaCyc RXN-10851; not balanced as written (CPDFORMERROR)
ATP + Glycine + (S)-4-deoxygadusol => ADP + Phosphate + H+ + mycosporine glycine
  unnamed reaction, rxn44439; MetaCyc RXN-17368
3-decyl-4-undecyloxetan-2-one => CO2 + (11Z)-tricos-11-ene
  unnamed reaction, rxn44441; MetaCyc RXN-18575
O2 + 3 H+ + 2 2,4-Dibromophenol + 4 Reduced-ferredoxins <=> 2 H2O + HBr + 4 Oxidized-ferredoxins + 2-bromo-4-(2,4-dibromophenoxy)phenol
  unnamed reaction, rxn44442; MetaCyc RXN-19097
N-ACETYL-D-GLUCOSAMINYL-13-BETA-D-GALAC + UDP-D-galactopyranose <=> UDP + H+ + Neolactohexaosylceramides
  unnamed reaction, rxn44446; MetaCyc RXN-18306
CPD-18209 <=> 3 H2O + ACP + 3,8,10,11-tetrahydroxy-1-methyl-12H-benzo[b]xanthen-12-one
  unnamed reaction, rxn44447; MetaCyc RXN-16883; not balanced as written (CI:-1)
2 [N-acetylglucosamine-N-acetylmuramoyl-L-alanyl-D-glutamyl-L-lysyl-(Gly5)-D-alanyl-D-alanine]2 diphospho-undecaprenyl <=> D-Alanine + N-acetylglucosamine--N-acetylmuramoyl-(tetrapeptide) diphospho-undecaprenol dimer with D,D cross-link (S. aureus)
  unnamed reaction, rxn44448; MetaCyc RXN-11065; not balanced as written (MI:C:-55/H:-91/O:-6/P:-2/R:3|CI:2)
ATP + L-Serine + ALA-tRNAs <=> PPi + AMP + 2 H+ + L-seryl-SEC-tRNAs
  unnamed reaction, rxn44449; MetaCyc RXN0-2161
GTP + dibekacin <=> GDP + H+ + dibekacin 2''-phosphate
  unnamed reaction, rxn44450; dG'0 4.4 +/- 0.6 kcal/mol (eQuilibrator); MetaCyc RXN-16733
O2 + GSH + 8-Methylthiooctanaldoxime + Reduced flavin <=> 2 H2O + H+ + Flavin + 8-methylthiooctylhydroximoyl-glutathione
  unnamed reaction, rxn44451; MetaCyc RXN-18163
Alpha-6-alpha-14-glucans <=> Amylopectin
  unnamed reaction, rxn44453; MetaCyc RXN-14374; not balanced as written (MI:H:2/R:-2)
H2O + 1,2-(9Z-octadecenoyl)-sn-glycero-3-phosphate => H+ + 1-Acyl-sn-glycerol 3-phosphate + Oleate
  phospholipase A2, rxn44454; dG'0 -6.7 +/- 0.6 kcal/mol (eQuilibrator); MetaCyc RXN-15068
ATP + BCCP-monomers <=> PPi + H+ + DNA-Ligase-L-lysine-adenylate
  unnamed reaction, rxn44455; MetaCyc RXN-17917
O2 + Reduced flavin + 14a-formylsteroids <=> H2O + Formate + 2 H+ + Flavin + Delta-14-steroids
  unnamed reaction, rxn44456; MetaCyc RXN-19830
H2O + Nucleoside-Monophosphates <=> Phosphate + Nucleosides
  unnamed reaction, rxn44457; MetaCyc RXN-14473
Bekanamycin + O-Carbamoyladenylate => AMP + H+ + Nebramycin factor 4
  unnamed reaction, rxn44458; MetaCyc RXN-14553
S-Adenosyl-L-methionine + 3,5-dibromo-2-(2,4-dibromophenoxy)phenol <=> S-Adenosyl-homocysteine + H+ + 1,5-dibromo-2-(2,4-dibromophenoxy)-3-methoxybenzene
  unnamed reaction, rxn44461; MetaCyc RXN-19106
DEA => Aniline
  unnamed reaction, rxn44462; MetaCyc RXN-17542; not balanced as written (MI:C:-4/H:-8)
3 ATP + L-Tryptophan + 2 Anthranilate => H2O + 3 PPi + 3 AMP + H+ + (7S)-7-(1H-Indol-3-ylmethyl)-6,7-dihydroquinazolino[3,2-a][1,4]benzodiazepine-5,13-dione
  unnamed reaction, rxn44463; MetaCyc RXN-15797
Choline + ETR-Quinones <=> Betaine aldehyde + ETR-Quinols
  unnamed reaction, rxn44464; MetaCyc RXN0-7230
L-Lyxose <=> aldehydo-L-lyxose
  unnamed reaction, rxn44465; dG'0 1.9 +/- 0.3 kcal/mol (eQuilibrator); MetaCyc RXN-14968
NADPH + O2 + H+ + 3,7,4'-Tri-O-methylquercetin => H2O + NADP + 2'-hydroxy 3,7,4'-trimethylquercetin
  3,7,4'-trimethylquercetin 2'-monooxygenase, rxn44467; MetaCyc RXN-13840
S-Adenosyl-L-methionine + Laudanine <=> S-Adenosyl-homocysteine + H+ + Laudanosine
  laudanine nethyltransferase, rxn44468; MetaCyc RXN-14834
trans-neoxanthin => H2O + Diadinoxanthin
  unnamed reaction, rxn44470; MetaCyc RXN-19184
NAD + 3-(6'-Methylthio)hexylmalate <=> NADH + H+ + 3-carboxy-9-(methylsulfanyl)-2-oxononanoate
  unnamed reaction, rxn44471; dG'0 6.4 +/- 0.3 kcal/mol (eQuilibrator); MetaCyc RXN-18202
L-Alanine + 5-ketooctanal <=> Pyruvate + 5-aminooctanal
  L-alanine:5-ketooctanal aminotransferase, rxn44473; dG'0 -0.3 +/- 0.5 kcal/mol (eQuilibrator); MetaCyc RXN-13523
Acetylcysteine + 2-(3-{3-[(1E)-prop-1-en-1-yl]oxiran-2-yl}oxiran-2-yl)-5,6-dihydropyridine <=> (2R)-3-{[1-(5,6-dihydropyridin-2-yl)-2-hydroxy-2-{3-[(1E)-prop-1-en-1-yl]oxiran-2-yl}ethyl]sulfanyl}-2-acetamidopropanoate
  unnamed reaction, rxn44474; MetaCyc RXN-18632
H2O + 4(5)-epoxy-17S-hydroxy-docosahexaenoate <=> (4S,6E,8E,10Z,13Z,15E,17S,19Z)-4,5,17-trihydroxydocosa-6,8,10,13,15,19-hexaenoate
  unnamed reaction, rxn44475; dG'0 3.8 +/- 0.7 kcal/mol (eQuilibrator); MetaCyc RXN66-519
S-Adenosyl-L-methionine + Isoscopoletin <=> S-Adenosyl-homocysteine + H+ + Scoparone
  esculetin-O-methyltransferase, rxn44476; MetaCyc RXN-13475; Rhea 68952, 68953, 68954, 68955
1-O-4-hydroxybenzoyl-beta-D-glucose + cyanidin 3-O-glucoside-7-O-(6-O-(p-hydroxybenzoyl)-glucoside) <=> 4-Hydroxybenzoate + cyanidin 3-O-glucoside-7-O-(6-O-(4-O-(glucosyl)-oxybenzoyl)-glucoside)
  cyanidin 3-glucoside 7-O-(6-O-(p-hydroxybenzoyl)-glucoside glucosyltransferase, rxn44477; MetaCyc RXN-15373
H2O + 3-oxo-deoxycholyl-CoA => CoA + H+ + 12alpha-hydroxy-3-oxo-5beta-cholan-24-oate
  unnamed reaction, rxn44478; dG'0 -6.7 +/- 1.5 kcal/mol (dGPredictor); MetaCyc RXN-19432
1-Palmitoylglycerol 3-phosphate + Palmitoleoyl-ACPs <=> ACP + 1-hexadecanoyl-2-(9Z-hexadecenoyl)--sn-glycerol-3-phosphate
  unnamed reaction, rxn44479; MetaCyc RXN-17012
O2 + FMNH2 + 5-hydroxyadamantan-2-one => H2O + FMN + 1-hydroxy-4-oxahomoadamantan-5-one
  unnamed reaction, rxn44481; MetaCyc R422-RXN
H2O + 4-Nitrophenol-alpha-D-galactopyranoside <=> Galactose + PNP
  unnamed reaction, rxn44483; MetaCyc RXN-19765
Acceptor + Secondary-Alcohols <=> Donor-H2 + LONG-CHAIN-KETONE
  unnamed reaction, rxn44484; MetaCyc RXN-1023; not balanced as written (CPDFORMERROR)
D-glucuronosyl-(4E)-4-methyl-6-(3-methyl-1,4-dioxonaphthalen-2-yl)hex-4-enoate => 2-methyl-4-(3-methyl-1,4-dioxonaphthalen-2-yl)butanoate
  unnamed reaction, rxn44485; MetaCyc RXN-19681; not balanced as written (MI:C:-2/H:-2)
O2 + 2 H+ + Pikromycin + 2 Reduced-ferredoxins <=> H2O + 2 Oxidized-ferredoxins + Novapikromyin
  unnamed reaction, rxn44486; MetaCyc RXN-15106
H2O + 2-oxo-3-(phosphooxy)propyl 7-methyl-3-oxooctanoate => Phosphate + 3-hydroxy-2-oxopropyl 7-methyl-3-oxooctanoate
  unnamed reaction, rxn44487; dG'0 -3.9 +/- 1.5 kcal/mol (dGPredictor); MetaCyc RXN-18645
O2 + 2 H+ + 2 Reduced-ferredoxins + 1-Linoleoyl-2-acyl-glycerolipids <=> 2 H2O + 2 Oxidized-ferredoxins + 1-gamma-linolenoyl-2-acyl-glycerolipids
  unnamed reaction, rxn44488; MetaCyc RXN-16385
Djenkolate <=> Dehydroalanine + S-(mercaptomethyl)-L-cysteine
  unnamed reaction, rxn44489; MetaCyc RXN-19582
S-Adenosyl-L-methionine + 12-demethyl-elloramycin <=> S-Adenosyl-homocysteine + H+ + Elloramycin A
  ElmD, rxn44490; MetaCyc RXN-15402
GDP-mannose + Man-12-Man-12-Man-Proteins <=> GDP + H+
  unnamed reaction, rxn44491; MetaCyc RXN-19016; not balanced as written (MI:C:-27/H:-45/N:-1/O:-22/R:-3|CI:-1)
NH3 + Pyruvate => H2O + 2-iminopropanoate
  unnamed reaction, rxn44493; MetaCyc RXN-15127; Rhea 40671, 40672, 40673, 40674
Acetyl-CoA + 2 H+ + 3 Malonyl-CoA => 4 CoA + 3 CO2 + Orsellinate
  unnamed reaction, rxn44495; MetaCyc RXN-18836; Rhea 62972, 62973, 62974, 62975
H+ + Farnesyldiphosphate + (31R)-8,12-diethylbacteriochlorophyllide c <=> PPi + (31R)-8,12-diethylbacteriochlorophyll c
  unnamed reaction, rxn44496; MetaCyc RXN-17446
UDP-glucose + Flavonols <=> UDP + Flavonol-3-O-B-D-Glucosides
  unnamed reaction, rxn44497; MetaCyc FLAVONOL-3-O-GLUCOSYLTRANSFERASE-RXN; Rhea 22300, 22301, 22302, 22303
ATP + NADPH + L-Tryptophan + H+ + CPD-17434 <=> H2O + NADP + PPi + AMP + ACP + prochaetoglobosin I
  unnamed reaction, rxn44498; MetaCyc RXN-16181; not balanced as written (CI:-1)
S-Adenosyl-L-methionine + 6-O-methyl-N-deacetylisoipecoside aglycon <=> S-Adenosyl-homocysteine + H+ + 6,7-O,O-dimethyl-N-deacetylisoipecoside aglycon
  unnamed reaction, rxn44500; MetaCyc RXN-13792
9-carboxy-6-methyl-3,7-dioxononanoyl-CoA => H2O + (3R)-2-(2-carboxyethyl)-3-methyl-6-oxocyclohex-1-ene-1-carboxyl-CoA
  unnamed reaction, rxn44501; MetaCyc RXN-19799; Rhea 66364, 66365, 66366, 66367
2 NADH + 2 O2 + 2 H+ + Adonixanthin => 2 H2O + 2 NAD + 2,2'-dihydroxyadonixanthin
  adonixanthin hydroxylase, rxn44502; MetaCyc RXN-16441
H+ + 2-Oxovalerate => CO2 + Butanal
  unnamed reaction, rxn44504; dG'0 -4.1 +/- 0.9 kcal/mol (Group contribution); MetaCyc RXN-14985; Rhea 50312, 50313, 50314, 50315
H2O2 + 2 Isoniazid <=> 2 H2O + 2 Diimine + 2 isonicotinate acyl radical
  unnamed reaction, rxn44505; MetaCyc RXN-18721
2-chloro-2-(2-chloro-4-methyl-5-oxofuran-2-yl)acetate <=> H+ + Cl- + 5-chloro-2-methyl-dienelactone
  unnamed reaction, rxn44506; MetaCyc RXN-17088
ATP + 4,5-dehydro-L-arginine + (2S,3R)-2-hydroxy-3-(1H-indol-3-yl)butanoate <=> PPi + AMP + (2R,4E)-2-amino-5-({[(2S,3R)-2-hydroxy-3-(1H-indol-3-yl)butanamido]methanimidoyl}amino)pent-4-enoate
  unnamed reaction, rxn44507; MetaCyc RXN-17531
O2 + Abscisic aldehyde + Reduced flavin <=> H2O + 2 H+ + (-)-ABA + Flavin
  unnamed reaction, rxn44508; MetaCyc RXN-19718
H2O + 2-Phenyloxirane <=> (1S)-1-phenylethane-1,2-diol
  unnamed reaction, rxn44511; MetaCyc RXN-18934
D-Galactosyl-1,4-beta-D-glucosyl-R + GDP-beta-L-fucose <=> GDP + H+ + Type-6-H-Antigen
  unnamed reaction, rxn44512; MetaCyc RXN-18240
H2O + Arterenol => O2 + L-Ascorbate + H+ + Dopamine
  unnamed reaction, rxn44513; MetaCyc DOPAMINE-BETA-MONOOXYGENASE-RXN; not balanced as written (MI:C:-6/H:-6/O:-6)
(R)-2,3-Dihydroxy-3-methylbutanoate + NAD-P-OR-NOP <=> H+ + (S)-2-Acetolactate + NADH-P-OR-NOP
  unnamed reaction, rxn44514; MetaCyc RXN-16061
Acetyl-CoA + (3Z,5E)-dodeca-3,5-dienoyl-CoA <=> CoA + 5-cis, 7-trans-3-oxo-tetradecadienoyl-CoA
  unnamed reaction, rxn44515; dG'0 7.4 +/- 0.4 kcal/mol (eQuilibrator); MetaCyc RXN-14799
O2 + 3-Indoleacetonitrile + Reduced flavin <=> H2O + H+ + Flavin + 2-hydroxy-2-(1H-indol-3-yl)acetonitrile
  unnamed reaction, rxn44516; MetaCyc RXN-19839
S-Adenosyl-L-methionine + (4'R)-10',11'-dihydroxy-5'-azaspiro[cyclohexane-1,2'-tricyclo[6.3.1.04,12]dodecane]-'(12'),2,5,8',10'-pentaen-4-one <=> S-Adenosyl-homocysteine + H+ + 5'-hydroxy-6'-methoxy-2',3',8',8a'-tetrahydro-1'H,4H-spiro[cyclohexa-2,5-diene-1,7'-cyclopenta[ij]isoquinolin]-4-one
  unnamed reaction, rxn44517; MetaCyc RXN-19234
NADH + O2 + H+ + 4-Nitrotoluene => NAD + Nitrite + 4-Methylcatechol
  unnamed reaction, rxn44519; MetaCyc RXN-16798; Rhea 57796, 57797, 57798, 57799
H2O + NAD + OMEGA-ALDEHYDE-FATTY-ACID <=> NADH + 2 H+ + Alpha-omega-dicarboxylates
  unnamed reaction, rxn44522; MetaCyc RXN-4466; Rhea 39039, 39040, 39041, 39042
2 H2O + ginsenoside Rc => D-Glucose + L-Arabinofuranose + ginsenoside F2
  unnamed reaction, rxn44525; MetaCyc RXN-14589
2-carboxy-5-(dihydroxymethyl)furan => H2O + 5-formyl-2-furoate
  unnamed reaction, rxn44527; MetaCyc RXN-15853; Rhea 43516, 43517, 43518, 43519
CPD-17990 <=> ACP + apicidin F
  unnamed reaction, rxn44528; MetaCyc RXN-16686; not balanced as written (MI:C:-3/H:-5/N:-1/O:-1/R:-1|CI:-3)
H2O + NAD + 3-formyl-4-hydroxybenzoate => NADH + 2 H+ + 4-hydroxyisophthalate
  unnamed reaction, rxn44529; dG'0 -8.9 +/- 0.4 kcal/mol (eQuilibrator); MetaCyc RXN-16973
H2O2 + Menaquinols <=> 2 H2O + Menaquinones
  unnamed reaction, rxn44530; MetaCyc RXN-19020
Glutaryl-CoA => Glutarate + 2-oxoglutaryl-CoA
  unnamed reaction, rxn44531; MetaCyc RXN-18697; not balanced as written (MI:C:-5/H:-4/O:-5|CI:2)
Long-chain-alcohols + Long-Chain-Acyl-CoAs <=> CoA + Wax-Esters
  unnamed reaction, rxn44532; MetaCyc 2.3.1.75-RXN
L-Alanine + isobutanal <=> Pyruvate + Isobutylamine
  unnamed reaction, rxn44533; dG'0 -0.3 +/- 0.5 kcal/mol (eQuilibrator); MetaCyc RXN-13670
O2 + 2 H+ + 22beta-Hydroxycholesterol + 2 Reduced-adrenal-ferredoxins <=> H2O + 20alpha,22beta-Dihydroxycholesterol + 2 Oxidized-adrenal-ferredoxins
  22-beta-hydroxycholesterol 20-alpha-hydroxylation, rxn44534; MetaCyc RXN66-338
O2 + 2 H+ + Episterol + 2 FERROCYTOCHROME-B5 <=> 2 H2O + 5-Dehydroepisterol + 2 FERRICYTOCHROME-B5
  unnamed reaction, rxn44536; MetaCyc RXN3O-218
Chavicol + beta-D-apiofuranosyl-(1->6)-D-glucose => H2O + Furcatin
  unnamed reaction, rxn44537; dG'0 -13.9 +/- 0.4 kcal/mol (eQuilibrator); MetaCyc RXN-13672
H2O + 7-methylthioheptylhydroximoyl-cysteinylglycine <=> Glycine + S-7-methylthioheptylhydroximoyl-L-cysteine
  unnamed reaction, rxn44540; dG'0 -2.4 +/- 0.6 kcal/mol (eQuilibrator); MetaCyc RXN-19592
L-Cysteine-Desulfurases + SAMP-C-Terminal-adenylate <=> AMP + H+ + S-SAMP-SAP-E1-L-cysteine
  unnamed reaction, rxn44545; MetaCyc RXN-18690
H2O + 2-hydroxyprophylphosphonate-CMP => CMP + H+ + 2-Hydroxypropylphosphonate
  unnamed reaction, rxn44546; MetaCyc RXN-19877
Malonyl-acyl-carrierprotein- + a cis-delta19-C38:1-[acp] <=> CO2 + ACP + a cis-delta21-3-oxo-C40:1-[acp]
  cis-delta21-3-oxo-C40:1-[acyl-carrier protein] synthase, rxn44548; MetaCyc RXN1G-132
5 NADPH + 10 H+ + 3 Malonyl-CoA + Arachidoyl-ACPs <=> 2 H2O + 5 NADP + 5 CoA + 5 CO2 + C32-carboxyphthiodiolenone-PpsAE
  unnamed reaction, rxn44555; MetaCyc RXN-17224; not balanced as written (MI:C:50/H:70/N:14/O:38/P:6/S:2|CI:-10)
(1R,2S,4R)-Neo-dihydrocarveol + Acceptor <=> (+)-trans-Carveol + Donor-H2
  unnamed reaction, rxn44556; MetaCyc RXN-9388; not balanced as written (CPDFORMERROR)
NADPH + O2 + H+ + 8-Methylthiooctyl glucosinolate => H2O + NADP + Glucohirsutin
  unnamed reaction, rxn44557; MetaCyc RXNQT-4338
1-4-alpha-D-Glucan <=> D-Glucose + 1,5-Anhydro-D-fructose
  unnamed reaction, rxn44559; MetaCyc 4.2.2.13-RXN; not balanced as written (MI:C:-12/H:-18/O:-10/R:-2)
S-Adenosyl-L-methionine + Patuletin <=> S-Adenosyl-homocysteine + H+ + 3,4',5,7-tetrahydroxy-3',6-dimethoxyflavone
  unnamed reaction, rxn44561; MetaCyc RXN-15534
O2 + 5-Nitrosalicylate => H+ + 4-nitro-6-oxohepta-2,4-dienedioate
  unnamed reaction, rxn44562; MetaCyc RXN-14253
Propionyl-CoA + n-Butanol <=> CoA + butyl propanoate
  unnamed reaction, rxn44563; MetaCyc RXN-18668; Rhea 64644, 64645, 64646, 64647
Protein-L-Asparagine + methyl-O-4-beta-D-GlcA-(1->4)-alpha-D-GalA-(1->4)-beta-D-GlcA-(1->4)-beta-D-Glc-DolP <=> H+ + omega-saturated C55 dolichol phosphate + N-tetrasaccharide-protein-H-volcanii
  unnamed reaction, rxn44564; MetaCyc RXN-16595
O2 + (+)-sesamin + Donor-H2 <=> H2O + Acceptor + (+)-sesaminol
  sesamin hydroxylase, rxn44565; MetaCyc RXN-13817; not balanced as written (CPDFORMERROR)
(5-D-ribonyl)hopane <=> formyl hopane
  formyl hopane synthase, rxn44566; dG'0 0.4 +/- 0.2 kcal/mol (eQuilibrator); MetaCyc RXN-13530
O2 + Germacrene A acid + Reduced flavin <=> H2O + H+ + Flavin + 8beta-hydroxy germacrene A acid
  germacrene A acid 8-hydroxylase, rxn44568; MetaCyc RXN-15460
O2 + Docosahexaenoic acid => (4Z,7Z,10Z,13Z,15E,17S,19Z)-17-hydroperoxydocosa-4,7,10,13,15,19-hexaenoate
  unnamed reaction, rxn44569; MetaCyc RXN66-510; Rhea 50840, 50841, 50842, 50843
1-tetradecanoyl-sn-glycerol 3-phosphate + Myristoyl-ACPs <=> ACP + dimyristoyl phosphatidate
  unnamed reaction, rxn44571; MetaCyc RXN-17022
Donor-H2 + urolithin M5 <=> H2O + Acceptor + 3,8,9,10-tetrahydroxy-urolithin
  unnamed reaction, rxn44572; MetaCyc RXN-19214; not balanced as written (CPDFORMERROR)
Malonyl-CoA + Trifolirhizin <=> CoA + (-)-maackiain-3-O-glucoside-6''-malonate
  unnamed reaction, rxn44573; dG'0 0.7 +/- 0.6 kcal/mol (eQuilibrator); MetaCyc RXN-4320
H+ + Cl- + Chloroethylene + Acceptor <=> trans-1,2-Dichloroethene + Donor-H2
  trans-1,2-dichloroethylene reductive dehalogenase activity, rxn44576; MetaCyc RXN-10752; not balanced as written (CPDFORMERROR)
H+ + Malonyl-CoA + alpha-Linolenoyl-CoA <=> CoA + CO2 + 3-oxo-eicosatrienoyl-CoA
  unnamed reaction, rxn44578; MetaCyc RXN-13441; Rhea 36523, 36524, 36525, 36526
O2 + Reduced flavin + ent-cassa-12,15-dien-2-one <=> H2O + H+ + Flavin + ent-3beta-hydroxycassa-12,15-dien-2-one
  unnamed reaction, rxn44580; MetaCyc RXN-18942
Acetyl-CoA + Serotonin => CoA + H+
  unnamed reaction, rxn44581; MetaCyc RXN3DJ-35528; not balanced as written (MI:C:-12/H:-14/N:-2/O:-2)
O2 + 2 H+ + ACYL-COA + 2 FERROCYTOCHROME-B5 <=> 2 H2O + 2 FERRICYTOCHROME-B5 + Cis-Delta-11-acyl-CoAs
  unnamed reaction, rxn44582; MetaCyc 1.14.19.5-RXN; not balanced as written (MI:C:11/H:22)
Acceptor + tirandamycin E <=> Donor-H2 + tirandamycin A
  unnamed reaction, rxn44584; MetaCyc RXN-16894; not balanced as written (CPDFORMERROR)
(3E)-dec-3-enoyl-CoA <=> (2E)-Decenoyl-CoA
  unnamed reaction, rxn44585; dG'0 0.0 +/- 0.0 kcal/mol (eQuilibrator); MetaCyc RXN-14804; Rhea 45752, 45753, 45754, 45755
Acetyl-CoA + L-methionyl-L-seryl-Protein <=> CoA + H+
  unnamed reaction, rxn44586; MetaCyc RXN-17870; not balanced as written (MI:C:-10/H:-17/N:-2/O:-4/R:-1/S:-1)
UDP-glucose + curcumin 4'-O-beta-D-gentiotrioside <=> UDP + H+ + curcumin 4'-O-beta-D-gentiotetraside
  unnamed reaction, rxn44588; dG'0 -3.0 +/- 0.6 kcal/mol (eQuilibrator); MetaCyc RXN-13814
9 H+ + Malonyl-acyl-carrierprotein- + 3Z-dodec-3-enoyl-ACPs <=> CO2 + ACP + 5Z-3-oxo-tetradec-5-enoyl-ACPs
  unnamed reaction, rxn44589; MetaCyc RXN-16615; not balanced as written (CI:-9)
NAD-P-OR-NOP + UDP-2-acetamido-2,6-dideoxy-beta-L-talose <=> H+ + NADH-P-OR-NOP + UDP-2-acetamido-2,6-dideoxy-beta-L-lyxo-4-hexulose
  unnamed reaction, rxn44590; MetaCyc RXN-14760
S-Adenosyl-L-methionine + C30 botryococcene <=> S-Adenosyl-homocysteine + H+ + 20-Methyl-21,22-didehydro-20,21-dihydrobotryococcene
  unnamed reaction, rxn44591; MetaCyc RXN-14258
10 H+ + Nitrate + 8 e- <=> 3 H2O + NH3
  unnamed reaction, rxn44592; MetaCyc RXN-15859; not balanced as written (MI:R:-8|CI:-8)
2 4Fe-4S + NifB <=> H+ + NifB-with-K-cluster
  unnamed reaction, rxn44593; MetaCyc RXN-17027; not balanced as written (CI:-6)
2 NADP + (-)-gallocatechin <=> 2 NADPH + 3 H+ + Ephdine
  unnamed reaction, rxn44594; MetaCyc RXN-17723
2 UDP-D-galactopyranose + N4-N-ACETYL-BETA-D-GLUCOSAMINYL-XF <=> 2 UDP + 2 H+ + Man3-GlcNAc4-Xyl-Fuc-Gal2-Proteins
  unnamed reaction, rxn44595; MetaCyc RXN-19010
H+ + (2-aminobenzoyl)acetate => CO2 + 2-aminoacetophenone
  unnamed reaction, rxn44596; MetaCyc RXN-17706
4-nonyl-3-octyl-oxetan-2-one => CO2 + (9Z)-nonadec-9-ene
  unnamed reaction, rxn44598; MetaCyc RXN-18576
2 O2 + 2 PEPTIDE-TRYPTOPHAN <=> 2 H2O + TTQ
  unnamed reaction, rxn44599; MetaCyc RXN-16453
O2 + H+ + NADH-P-OR-NOP + cytoglobosin D <=> 2 H2O + NAD-P-OR-NOP + chaetoglobosin J
  cytoglobosin D oxidase, rxn44600; MetaCyc RXN-16183
NAD-P-OR-NOP + UDP-6-deoxy-N- acetylglucosamine <=> H+ + UDP-2-acetamido-2,6-dideoxy-alpha-D-xylo-4-hexulose + NADH-P-OR-NOP
  unnamed reaction, rxn44601; MetaCyc RXN-14767
H2O + ATP + a cis-keto-C60-meroacyl-[acp] <=> PPi + ACP + CPD1G-360
  cis-keto-C60-meroacyl-[acp] synthetase, rxn44603; MetaCyc RXN1G-4142; not balanced as written (MI:C:-3/H:-4/N:-1/O:-1/R:-1|CI:-2)
O2 + Reduced flavin + Linalools <=> H2O + H+ + (E)-3,7-Dimethylocta-1,6-diene-3,8-diol + Flavin
  3,7-dimethylocta-1,6-dien-3-ol,hydrogen-donor:oxygen oxidoreductase (8-hydroxylating), rxn44604; MetaCyc LINALOOL-8-MONOOXYGENASE-RXN
Reduced-Factor-F420 + 2,4-dinitrophenol hydride sigma-complex <=> H+ + Oxidized-Factor-F420 + 2,4-dinitrocyclohexan-1-one
  unnamed reaction, rxn44605; MetaCyc RXN-16308
CMP-N-acetylneuraminate + A-GALACTOSYLCERAMIDE <=> CMP + H+ + Ganglioside-GM4
  unnamed reaction, rxn44606; MetaCyc RXN-18291
H2O + Acetyl-ACP + MupA-Product <=> H+ + ACP + MupH-Product
  unnamed reaction, rxn44607; MetaCyc RXN-19850
H2O + AcDMPT-L-Alanyl-L-Alanyl-PhsC <=> H+ + ACP + N-acetyl-demethyl-PTT
  unnamed reaction, rxn44608; MetaCyc RXN-17194; not balanced as written (MI:C:-3/H:-4/N:-1/O:-1/R:-1|CI:-2)
Acetyl-CoA + Protein-L-lysine <=> CoA + H+ + Tubulin-acetyl-L-lysine
  unnamed reaction, rxn44612; MetaCyc RXN0-7160
O2 + Reduced flavin + parthenolide <=> H2O + H+ + Flavin + 3beta-hydroxyparthenolide
  parthenolide 3-hydroxylase, rxn44613; MetaCyc RXN-15532
H2O + methyl beta-D-glucoside 6-phosphate <=> Methanol + beta-D-Glucose 6-phosphate
  unnamed reaction, rxn44614; MetaCyc RXN0-6994
H2O + (R)-piperidine-3-carboxamide <=> NH3 + (-)-nipecotate
  unnamed reaction, rxn44615; dG'0 -2.9 +/- 0.6 kcal/mol (eQuilibrator); MetaCyc RXN-14173; Rhea 27574, 27575, 27576, 27577
H2O + (2,3-dihydroxybenzoylserine)2 => H+ + 2 2,3-Dihydroxy-N-benzoyl-L-serine
  unnamed reaction, rxn44616; dG'0 -7.0 +/- 0.6 kcal/mol (eQuilibrator); MetaCyc RXN-14479
ATP + CoA + Fatty-Acids <=> PPi + AMP + H+ + ACYL-COA
  unnamed reaction, rxn44617; MetaCyc BUTYRATE--COA-LIGASE-RXN
D-Glucose + Scopoletin => H2O + Scopolin
  unnamed reaction, rxn44618; dG'0 -13.7 +/- 0.4 kcal/mol (eQuilibrator); MetaCyc RXN-14179
Acetyl-CoA + 3 H+ + 3 Malonyl-CoA + 1,4,5-trihydroxy-delta2,3-protoilludene => H2O + 4 CoA + 3 CO2 + melleolide F
  unnamed reaction, rxn44619; MetaCyc RXN-18834
CPD-17982 <=> ACP + apicidin
  apidicin synthetase, rxn44620; MetaCyc RXN-16684; not balanced as written (MI:C:-3/H:-5/N:-1/O:-1/R:-1|CI:-3)
O2 + ent-Cassa-12,15-diene + Reduced flavin <=> H2O + H+ + Flavin + ent-cassa-12,15-dien-2beta-ol
  unnamed reaction, rxn44622; MetaCyc RXN-15462
O2 + 2 H+ + (25R)-5beta-cholestane-3alpha,7alpha,26-triol + 2 Reduced-adrenal-ferredoxins <=> 2 H2O + (25R)-3alpha,7alpha-dihydroxy-5beta-cholestan-26-al + 2 Oxidized-adrenal-ferredoxins
  unnamed reaction, rxn44623; MetaCyc RXN-9843
UDP-D-galactopyranose + Type-1-H-Antigen <=> UDP + H+ + Type-1-B-antigen
  unnamed reaction, rxn44626; MetaCyc RXN-18244
NADPH + O2 + H+ + L-2-aminodecanoate => H2O + NADP + (2S)-2-Amino-8-hydroxydecanoic acid
  2-aminodecanoate 8-hydroxylase, rxn44627; MetaCyc RXN-16681
H2O + Ellagic acid <=> 3,4,8,9,10-pentahydroxy-6-oxobenzo[c]chromene-1-carboxylate
  unnamed reaction, rxn44629; MetaCyc RXN-19212
D-cystine + Red-Thioredoxin <=> 2 D-Cysteine + Ox-Thioredoxin
  unnamed reaction, rxn44631; MetaCyc RXN-14499
(3R)-3-(6-hydroxy-2H-1,3-benzodioxol-5-yl)-3,4-dihydro-2H-1-benzopyran-4,7-diol => H2O + (-)-Maackiain
  unnamed reaction, rxn44632; MetaCyc RXN-13700; Rhea 58924, 58925, 58926, 58927
Acetate => Acetyl-CoA + Acetoacetate
  unnamed reaction, rxn44633; MetaCyc ACETOACETYL-COA-TRANSFER-RXN; not balanced as written (MI:C:-25/H:-36/N:-7/O:-18/P:-3/S:-1|CI:4)
H2O + (3R, 7S)-12-OH-JA-Ile <=> L-Isoleucine + Z-12-hydroxyjasmonate
  unnamed reaction, rxn44634; MetaCyc RXN-18481; Rhea 52036, 52037, 52038, 52039
O2 + 3-Indoleacetaldoxime + Reduced flavin <=> H2O + H+ + Flavin + indole-3-acetonitrile oxide
  unnamed reaction, rxn44639; MetaCyc RXN-11413
H2O + phenyl cobamide 5'-phosphate <=> Phosphate + phenyl cobamide
  unnamed reaction, rxn44640; MetaCyc RXN-19315
O2 + ms2i6A + Donor-H2 <=> H2O + Acceptor + 2-methylthio-cis-ribozeatin
  tRNA-(2-methylthio-N-6-(cis-hydroxy)isopentenyl adenosine)-hydroxylase activity, rxn44641; MetaCyc RXN-10751; not balanced as written (CPDFORMERROR)
ribose-5-phosphate + Sedoheptulose7-phosphate <=> D-Erythrose4-phosphate + D-glycero-D-altro-octulose 8-phosphate
  unnamed reaction, rxn44642; dG'0 3.2 +/- 0.7 kcal/mol (eQuilibrator); MetaCyc RXN-15789
Donor-H2 + urolithin M7 <=> H2O + Acceptor + 3,8-dihydroxy-urolithin
  unnamed reaction, rxn44645; MetaCyc RXN-19219; not balanced as written (CPDFORMERROR)
valienol 7-phosphate <=> (1S,4R,5S,6R)-4,5,6-trihydroxy-3-(hydroxymethyl)cyclohex-2-en-1-yl phosphate
  unnamed reaction, rxn44646; dG'0 1.6 +/- 0.2 kcal/mol (eQuilibrator); MetaCyc RXN-17383
S-Adenosyl-L-methionine + Taxifolin <=> S-Adenosyl-homocysteine + H+ + (+)-3'-methyltaxifolin
  unnamed reaction, rxn44649; MetaCyc RXN-19657
H2O + 3-(glutathion-S-yl)-3-methylhexan-1-ol <=> L-Glutamate + 3-methyl-3-sulfanylhexan-1-ol-[Cys-Gly] conjugate
  unnamed reaction, rxn44650; dG'0 -3.6 +/- 0.7 kcal/mol (eQuilibrator); MetaCyc RXN-19604
4-Hydroxy-2-oxovalerate <=> (2Z)-2,4-dihydroxypent-2-enoate
  unnamed reaction, rxn44652; dG'0 -0.0 +/- 0.0 kcal/mol (eQuilibrator); MetaCyc RXN-13460
O2 + gamma-Coniceine + Donor-H2 <=> H2O + Acceptor + conhydrinone
  gamma-coniceine hydroxylase, rxn44653; MetaCyc RXN-13525; not balanced as written (CPDFORMERROR)
H+ + RH + CPD1G-252 + 2-carboxyl-cerotoyl-CoA <=> CoA + CO2 + AMP + 3-oxo-C86-trans-methoxy-mycolate-pks13
  trans-methoxy-meroacyl-AMP transferase, rxn44654; MetaCyc RXN1G-295; not balanced as written (CI:-1)
H2O + Beta-hydroxy-Trp-Tryptophanyl-CP <=> H+ + ACP + (S)-beta-hydroxy-L-tryptophan
  unnamed reaction, rxn44655; MetaCyc RXN-17148; not balanced as written (MI:C:-3/H:-4/N:-1/O:-1/R:-1|CI:-2)
UDP-glucose + Esculetin => UDP + H+ + 3-O-beta-D-glucosyl-esculetin
  flavonol-3-O-glucosyltransferase, rxn44656; dG'0 -18.5 +/- 0.5 kcal/mol (eQuilibrator); MetaCyc RXN-13472
O2 + Reduced flavin + roquefortine C <=> H2O + H+ + Flavin + N1-hydroxy-roquefortine C
  unnamed reaction, rxn44657; MetaCyc RXN-16141
NADPH + O2 + H+ + N-(1-phenylpropan-2-yl)hydroxylamine => 2 H2O + NADP + (E)-N-(1-phenylpropan-2-ylidene)hydroxylamine
  unnamed reaction, rxn44658; MetaCyc RXN-19392
NADH-P-OR-NOP + gliotoxin <=> NAD-P-OR-NOP + dithiogliotoxin
  unnamed reaction, rxn44659; MetaCyc RXN-16208
H2O + 2'-Deoxyguanosine 3'-(dihydrogen phosphate) => Phosphate + Deoxyguanosine
  unnamed reaction, rxn44660; dG'0 -6.5 +/- 0.5 kcal/mol (eQuilibrator); MetaCyc RXN-14525
2 Donor-H2 + (2S)-2-[(E)-[(2S)-2-amino-3-(4-hydroxyphenyl)propylidene]amino]-3-(4-hydroxyphenyl)propanal <=> H2O + 2 Acceptor + 4-{[(2S,5S)-5-[(4-hydroxyphenyl)methyl] piperazin-2-yl]methyl}phenol
  unnamed reaction, rxn44661; MetaCyc RXN-19918; not balanced as written (CPDFORMERROR)
3 O2 + 5 H+ + 4-methylzymosterol + 6 FERROCYTOCHROME-B5 <=> 4 H2O + 4alpha-carboxy-5alpha-cholesta-8,24-dien-3beta-ol + 6 FERRICYTOCHROME-B5
  4-methylsterol monooxygenase, rxn44662; MetaCyc RXN-13709
H+ + Malonyl-CoA + 12-hydroxy-9-octadecenoyl-CoA <=> CoA + CO2 + 3-oxo-lesqueroloyl-CoA
  3-oxo-lesqueroloyl-CoA synthase, rxn44663; MetaCyc RXN-14492
4 H+ + Nitrite + 4 e- <=> H2O + Hydroxylamine
  unnamed reaction, rxn44664; MetaCyc RXN-13583; not balanced as written (MI:R:-4|CI:-4)
H2O + Acceptor + 4,4'-diapolycopen-4-al-4'-oate <=> H+ + 4,4'-diapolycopen-4,4'-dioic acid + Donor-H2
  unnamed reaction, rxn44666; MetaCyc RXN-18995; not balanced as written (CPDFORMERROR)
3-Chloro-L-alanine <=> H+ + Cl- + Dehydroalanine
  unnamed reaction, rxn44667; MetaCyc RXN-15584; Rhea 43032, 43033, 43034, 43035
H2O + ACYL-SN-GLYCEROL-3P <=> Phosphate + 1-Acyl-sn-glycerols
  unnamed reaction, rxn44668; MetaCyc RXNQT-4375
H2O + CPD-17355 <=> 2 H+ + Docosahexaenoic acid + RH
  unnamed reaction, rxn44669; MetaCyc RXN-16138; not balanced as written (CI:1)
2 H2O + ginsenoside Rg2 => D-Glucose + L-Rhamnose + Protopanaxatriol
  unnamed reaction, rxn44670; MetaCyc RXN-14626
O2 + Reduced flavin + glycyrrhetaldehyde <=> H2O + 2 H+ + Flavin + 3-beta-hydroxyglycyrrhetinate
  unnamed reaction, rxn44671; MetaCyc RXN-13494
ACP + (L-glutamyl)adenylate <=> AMP + H+
  unnamed reaction, rxn44673; MetaCyc RXN-19484; not balanced as written (MI:C:-16/H:-29/N:-3/O:-10/P:-1/R:-1/S:-1|CI:2)
O2 + FADH2 + Tyrosol => H2O + FAD + 3-hydroxytyrosol
  unnamed reaction, rxn44674; MetaCyc RXN-14989
O2 + 2 H+ + Neomethymycin + 2 Reduced-ferredoxins <=> H2O + 2 Oxidized-ferredoxins + Novamethymycin
  unnamed reaction, rxn44675; MetaCyc RXN-15108
CPD-20511 <=> 2 H+ + Thyroglobulin-aminoacrylates + PCTMN
  unnamed reaction, rxn44676; MetaCyc RXN-19045
H+ + 5-Dehydro-2-deoxy-D-gluconate => H2O + DKDI
  unnamed reaction, rxn44677; MetaCyc R503-RXN
1-Phosphatidyl-2-O-D-Ala-Glycerol + CPD-19311 <=> L-1-PHOSPHATIDYL-GLYCEROL + CPD-19305
  unnamed reaction, rxn44678; MetaCyc 6.1.1.13-RXN
L-Cysteine + 4 Acceptor + 2-amino-3-[(2,5-dihydroxyphenyl)sulfanyl]propanoate <=> H2O + CO2 + H+ + 4 Donor-H2 + (4R)-2-(6-hydroxy-1,3-benzothiazol-2-yl)-4,5-dihydro-1,3-thiazole-4-carboxylate
  unnamed reaction, rxn44680; MetaCyc RXN-18843; not balanced as written (CPDFORMERROR)
2 H2O + 2 Acceptor + 3,4,3',4'-tetradehydro-beta,beta-carotene <=> 3,4,3',4'-tetradehydroisozeaxanthin + 2 Donor-H2
  unnamed reaction, rxn44681; MetaCyc RXN-8195; not balanced as written (CPDFORMERROR)
O2 + Reduced flavin + ursolic aldehyde <=> H2O + 2 H+ + Ursolic acid + Flavin
  unnamed reaction, rxn44683; MetaCyc RXN-13502
O2 + Reduced flavin + 2alpha-hydroxy-ent-cassadiene <=> 2 H2O + H+ + Flavin + ent-3beta-hydroxycassa-12,15-dien-2-one
  unnamed reaction, rxn44684; MetaCyc RXN-18946
H2O + L-glutamine phosphate <=> L-Glutamate + Phosphoramidate
  unnamed reaction, rxn44686; MetaCyc RXN-19000
3R-hydroxy-lesqueroloyl-CoA <=> H2O + trans-lesqueroloyl-CoA
  3-hydroxy-lesqueroloyl-CoA dehydratase, rxn44687; dG'0 0.6 +/- 0.4 kcal/mol (eQuilibrator); MetaCyc RXN-14494
Nicotinate ribonucleotide + p-Cresol => H+ + Niacin + 4-methylphenyl 5-phospho-alpha-D-ribofuranoside
  unnamed reaction, rxn44689; MetaCyc RXN-16790
S-Adenosyl-L-methionine + 2'-hydroxy 3,6,7,4'-tetramethylquercetagetin 3'-O-beta-D-glucoside <=> S-Adenosyl-homocysteine + H+ + 3,6,7,2',4'-pentamethylquercetagetin 3'-O-beta-D-glucoside
  2'-hydroxy 3,6,7,4'-methylquercetagetin 3'-O-glucoside 2'-methyltransferase, rxn44690; MetaCyc RXN-13851
3 NADPH + 3 O2 + 3 H+ + Ethionamide => 3 H2O + 3 NADP + Sulfur dioxide + 2-ethyl-4-amidopyridine
  unnamed reaction, rxn44691; MetaCyc RXN-18720
isopatulin => 5,6-epoxygentisylquinone
  unnamed reaction, rxn44692; MetaCyc RXN-15483; Rhea 62220, 62221, 62222, 62223
O2 + 2 H+ + Androsta-1,4-diene-3,17-dione + 2 Reduced-ferredoxins <=> H2O + 9alpha-Hydroxyandrosta-1,4-diene-3,17-dione + 2 Oxidized-ferredoxins
  unnamed reaction, rxn44693; MetaCyc RXN-12691
H2O2 + Heme-b <=> Heme D
  heme d biosynthesis, rxn44695; MetaCyc RXN-8073
L-Amino-Acids + 2-keto-4-hydroxy-5-phosphopentanoate <=> 2-Oxo-carboxylates + 2-amino-4-hydroxy-5-phosphonopentanoate
  2-keto-4-hydroxy-5-phosphonopentanoate aminotransferase, rxn44696; MetaCyc RXN-15550
S-Adenosyl-L-methionine + Nocardicin G <=> 5-Methylthioadenosine + Isonocardicin C
  unnamed reaction, rxn44697; MetaCyc RXN-17837; Rhea 49708, 49709, 49710, 49711
2 ETF-Oxidized + PigG-L-proline <=> H+ + 2 ETF-Reduced + PigG-pyrrole-2-carboxylate
  unnamed reaction, rxn44699; MetaCyc RXN-15780
H2O + (+)-Bisdechlorogeodin <=> H+ + asterrate
  unnamed reaction, rxn44700; MetaCyc RXN-13554
demycosaminyl-nystatin + GDP-mycosamine <=> GDP + H+ + Nystatin A1
  unnamed reaction, rxn44701; dG'0 -2.4 +/- 0.6 kcal/mol (eQuilibrator); MetaCyc RXN-16251
UDP-2,4-diacetamido-2,4,6-trideoxy-beta-L-idopyranose <=> UDP-2,4-diacetamido-2,4,6-trideoxy-beta-L-gulopyranose
  unnamed reaction, rxn44702; dG'0 0.0 +/- 0.0 kcal/mol (eQuilibrator); MetaCyc RXN-17080